Pathway figure: Duvelisib: A Phosphoinositide-3 Kinase D/G Inhibitor for Chronic Lymphocytic Leukemia
Paper: Duvelisib: A Phosphoinositide-3 Kinase δ/γ Inhibitor for Chronic Lymphocytic Leukemia. Hima V. Vangapandu, et al. Expert Opin Investig Drugs. ;26(5):625-632. PMC5584596, Figure 1
Possible Homo sapiens genes, matched automatically to the figure's text: BCR, CD19, LYN

Caption: B cell receptor upon encountering an antigen, gets activated. CD79 (α, β) gets phosphorylated by SRC kinases, LYN and SYK, which in turn activates a signalosome. Along with CD19, BCR recruits PI3K to the membrane, where the latter phosphorylates PIP2 to PIP3. Catalytic subunits α, β and δ consist PI3K class IA isoforms and catalytic subunit γ belongs to class IB. p85 is the regulatory subunit that binds to class IA catalytic isoforms subunits, whereas p101/55 binds to catalytic subunit γ. These isoforms regulate various processes as indicated in the figure. Duvelisib inhibits δ and γ isoforms.
